# ETNK2
Type: protein
Organism: Homo sapiens
Identifier: Q9NVF9
Protein name: Ethanolamine kinase 2

Targets:
ETNK2 up-regulates the quantity of O-phosphonatoethanaminium(1-) (small molecule) by chemical modification. PMID 36866238
ETNK2 down-regulates the quantity of ethanolaminium(1+) (small molecule) by chemical modification. PMID 36866238